Candidate Homo sapiens genes, from OCR of the figure and alias matching: PTEN, PDK1, TSC1, GATA3, TOX2, ETS1, EOMES, FOXO1

Caption: IL-15–PI3K–AKT-mTOR signaling for NK cell development. IL-15 complex interacts with its receptor IL-15Rβ/γc on NK cells to trigger PI3K/AKT pathway autophosphorylation and activation and subsequent activation of mTORC1 and mTORC2. mTORC1 and mTORC2 differentially promote NK cell development in a cooperative and non-redundant manner primarily by divergent induction of corresponding transcription factor Eomes and T-bet. Eomes binds to the il2rb promoter and drives CD122 expression to maintain IL-15 responsiveness, generating a positive feedback loop to amplify the IL-15 signaling. Despite the negative regulation of T-bet expression by FoxO1, several transcription factors, including GATA3, TOX2, and ETS-1, promote T-bet expression. However, the activation of mTOR signaling is tightly modulated by cooperation of TSC1 and PTEN.
Paper: Transcription Factors Associated With IL-15 Cytokine Signaling During NK Cell Development. Xiang Wang, et al. Front Immunol. 2021;12:610789. PMC8013977, F6
Pathway figure: IL-15–PI3K–AKT-mTOR signaling for NK cell development
